Organism: Homo sapiens

Ligands in cell-cell communication lists:
- CXCL16 (C-X-C motif chemokine 16): listed by Baccin 2019 (via LIANA), CellCall (via LIANA), CellChatDB (via LIANA), CellChatDB v2, CellPhoneDB (via LIANA), CellPhoneDB v5, CellTalkDB, Cellinker (via LIANA), ConnectomeDB2025, EMBRACE (via LIANA), Guide to Pharmacology (via LIANA), HPMR (via LIANA), ICELLNET (via LIANA), ICELLNET v2, Kirouac 2010 (via LIANA), LIANA consensus, LRdb, NicheNet v1, NicheNet v2, OmniPath ligrecextra, Pavlicev 2017, Qiao 2014, Ramilowski 2015, connectomeDB2020, iTALK; CXCL signalling; secreted signaling; KEGG: hsa04060; Signaling by Chemokines; ligand-receptor; Chemokine: CXC; secreted ligand; literature supported; stimulation; cytokine; PMID 22633458, 14625285, 11290797, 11017100, 15128749
- (-)-Morphine: listed by MetaLinksDB; metabolite binding; score 382
- 2-Arachidonyl Glycerol ether: listed by MetaLinksDB; metabolite binding; score 205
- AGT (Angiotensinogen): listed by NicheNet v1; predicted
- ANXA1 (Annexin A1): listed by NicheNet v1; predicted
- APLN (Apelin): listed by NicheNet v1; predicted
- APP (Amyloid-beta precursor protein): listed by NicheNet v1; predicted
- Acetaldehyde: listed by MetaLinksDB; metabolite binding; score 322
- Acetylcholine: listed by MetaLinksDB; metabolite activation; score 921
- Adenosine: listed by MetaLinksDB; metabolite binding; score 921
- Alfentanil: listed by MetaLinksDB; metabolite binding; score 273
- Amitriptyline: listed by MetaLinksDB; metabolite binding; score 286
- Amoxapine: listed by MetaLinksDB; metabolite binding; score 214
- Amphetamine: listed by MetaLinksDB; metabolite binding; score 275
- Anandamide: listed by MetaLinksDB; metabolite binding; score 211
- C3 (Complement C3): listed by NicheNet v1; predicted
- C5 (Complement C5): listed by NicheNet v1; predicted
- CCL19 (C-C motif chemokine 19): listed by NicheNet v1; predicted
- CCL20 (C-C motif chemokine 20): listed by NicheNet v1; predicted
- CCL21 (C-C motif chemokine 21): listed by NicheNet v1; predicted
- CCL25 (C-C motif chemokine 25): listed by NicheNet v1; predicted
- CCL27 (C-C motif chemokine 27): listed by NicheNet v1; predicted
- CCL28 (C-C motif chemokine 28): listed by NicheNet v1; predicted
- CCL5 (C-C motif chemokine 5): listed by NicheNet v1; predicted
- CORT (Cortistatin): listed by NicheNet v1; predicted
- CXCL10 (C-X-C motif chemokine 10): listed by NicheNet v1; predicted
- CXCL11 (C-X-C motif chemokine 11): listed by NicheNet v1; predicted
- CXCL12 (Stromal cell-derived factor 1): listed by NicheNet v1; predicted
- CXCL13 (C-X-C motif chemokine 13): listed by NicheNet v1; predicted
- CXCL16 (SR-PSOX): listed by Kirouac 2010
- CXCL2 (C-X-C motif chemokine 2): listed by NicheNet v1; predicted
- CXCL3 (C-X-C motif chemokine 3): listed by NicheNet v1; predicted
- CXCL5 (C-X-C motif chemokine 5): listed by NicheNet v1; predicted
- CXCL6 (C-X-C motif chemokine 6): listed by NicheNet v1; predicted
- CXCL9 (C-X-C motif chemokine 9): listed by NicheNet v1; predicted
- Carvedilol: listed by MetaLinksDB; metabolite binding; score 274
- Chlorpromazine: listed by MetaLinksDB; metabolite binding; score 267
- Ciprofloxacin: listed by MetaLinksDB; metabolite binding; score 282
- Clenbuterol: listed by MetaLinksDB; metabolite binding; score 276
- Cyclohexylamine: listed by MetaLinksDB; metabolite binding; score 307
- D-Mannose: listed by MetaLinksDB; metabolite binding; score 322
- Desipramine: listed by MetaLinksDB; metabolite binding; score 280
- Dopamine: listed by MetaLinksDB; metabolite binding; score 925
- GAL (Galanin peptides): listed by NicheNet v1; predicted
- Glycine: listed by MetaLinksDB; metabolite binding; score 283
- HEBP1 (Heme-binding protein 1): listed by NicheNet v1; predicted
- Histamine: listed by MetaLinksDB; metabolite binding; score 935; metabolite activation
- INSL5 (Insulin-like peptide INSL5): listed by NicheNet v1; predicted
- KNG1 (Kininogen-1): listed by NicheNet v1; predicted
- MG(0:0/20:4(5Z,8Z,11Z,14Z)/0:0): listed by MetaLinksDB; metabolite binding; score 910
- NMS (Neuromedin-S): listed by NicheNet v1; predicted
- NMU (Neuromedin-U): listed by NicheNet v1; predicted
- NPB (Neuropeptide B): listed by NicheNet v1; predicted
- NPW (Neuropeptide W): listed by NicheNet v1; predicted
- NPY (Pro-neuropeptide Y): listed by NicheNet v1; predicted
- Norepinephrine: listed by MetaLinksDB; metabolite binding; score 922
- Nortriptyline: listed by MetaLinksDB; metabolite binding; score 286
- Oxymetazoline: listed by MetaLinksDB; metabolite binding; score 270
- PA(16:0/16:0): listed by MetaLinksDB; metabolite binding; score 322
- PDYN (Proenkephalin-B): listed by NicheNet v1; predicted
- PE(16:0/16:0): listed by MetaLinksDB; metabolite binding; score 322
- PENK (Proenkephalin-A): listed by NicheNet v1; predicted
- PF4 (Platelet factor 4): listed by NicheNet v1; predicted
- PMCH (Pro-MCH): listed by NicheNet v1; predicted
- PNOC (Prepronociceptin): listed by NicheNet v1; predicted
- POMC (Pro-opiomelanocortin): listed by NicheNet v1; predicted
- PPBP (Platelet basic protein): listed by NicheNet v1; predicted
- PPY (Pancreatic polypeptide prohormone): listed by NicheNet v1; predicted
- PYY (Peptide YY): listed by NicheNet v1; predicted
- Palmitic acid: listed by MetaLinksDB; metabolite binding; score 467; metabolite activation
- Polyoxyethylene 40 monostearate: listed by MetaLinksDB; metabolite binding; score 287
- Prazosin: listed by MetaLinksDB; metabolite binding; score 366
- Prostaglandin E1: listed by MetaLinksDB; metabolite binding; score 271
- Prostaglandin E2: listed by MetaLinksDB; metabolite binding; score 986; metabolite activation
- RLN3 (Relaxin-3): listed by NicheNet v1; predicted
- Retinal: listed by MetaLinksDB; metabolite binding; score 322
- SAA1 (Serum amyloid A-1 protein): listed by NicheNet v1; predicted
- SST (Somatostatin): listed by NicheNet v1; predicted
- Serotonin: listed by MetaLinksDB; metabolite binding; score 928
- Tamsulosin: listed by MetaLinksDB; metabolite binding; score 325
- Thioproperazine: listed by MetaLinksDB; metabolite binding; score 275
- Thymidine: listed by MetaLinksDB; metabolite binding; score 205
- Trazodone: listed by MetaLinksDB; metabolite binding; score 209
- Trehalose: listed by MetaLinksDB; metabolite binding; score 322
- Valsartan: listed by MetaLinksDB; metabolite binding; score 417; metabolite activation
- beta-Ionone: listed by MetaLinksDB; metabolite binding; score 322

Receptor: CXCR6
Protein name: C-X-C chemokine receptor type 6